One subsystem of OptFlux repository model iCY1106, a genome-scale metabolic model of an organism that the file does not name: 36 reactions and 37 genes.

reaction | equation | compartment | EC | gene rule | PMID
Aspartate kinase | adenosine 5'-triphosphate + l-aspartate <=> adenosine 5'-diphosphate + 4-phospho-l-aspartate | cytoplasm | 2.7.2.4 | (MA-268-189) or (MA-320-140) | -
aspartate-semialdehyde dehydrogenase | 2 H+ + NADPH + 4-phospho-l-aspartate <=> orthophosphate + NADP+ + l-aspartate 4-semialdehyde | cytoplasm | 1.2.1.11 | MA-323-89 | -
homoserine dehydrogenase | H+ + NADPH + l-aspartate 4-semialdehyde <=> NADP+ + l-homoserine | cytoplasm | 1.1.1.3 | MA-073-538 | -
Homoserine kinase | adenosine 5'-triphosphate + l-homoserine => H+ + adenosine 5'-diphosphate + o-phospho-l-homoserine | cytoplasm | 2.7.1.39 | MA-334-474 | -
Threonine synthase | H+ + H2O + o-phospho-l-homoserine => orthophosphate + l-threonine | cytoplasm | 4.2.3.1 | MA-153-333 | -
Threonine aldolase | l-threonine <=> acetaldehyde + glycine | cytoplasm | 4.1.2.5 | (MA-090-430) or (MA-120-26) or (MA-170-1) | -
glycine C-acetyltransferase | acetyl coenzyme a + glycine <=> H+ + CoA + 2-amino-3-oxobutanoate | cytoplasm | 2.3.1.29 | MA-072-189 | -
D-amino-acid oxidase | H2O + oxygen + glycine => hydrogen peroxide + ammonia + glyoxylate | cytoplasm | 1.4.3.3 | (MA-055-204) or (MA-210-230) | -
Alanine glyoxylate aminotransferase (irreversible) | glyoxylate + L-alanine => pyruvate + glycine | cytoplasm | 2.6.1.44 | MA-139-237 | -
homoserine dehydrogenase | NADPH + H+ + l-aspartate 4-semialdehyde <=> NADP+ + l-homoserine | mitochondrion | 1.1.1.3 | MA-073-538 | -
Homoserine kinase | adenosine 5'-triphosphate + l-homoserine => H+ + adenosine 5'-diphosphate + o-phospho-l-homoserine | mitochondrion | 2.7.1.39 | MA-334-474 | -
Threonine synthase | H+ + H2O + o-phospho-4-hydroxy-l-threonine => orthophosphate + 4-hydroxy-l-threonine | mitochondrion | 4.2.3.1 | MA-153-333 | -
Threonine synthase | H+ + H2O + o-phospho-4-hydroxy-l-threonine => orthophosphate + 4-hydroxy-l-threonine | cytoplasm | 4.2.3.1 | MA-153-333 | -
Phosphoglycerate dehydrogenase | nad+ + 3-phospho-D-glycerate <=> H+ + NADH + 3-phosphonooxypyruvate | cytoplasm | 1.1.1.95 | (MA-101-245) or (MA-162-196) | -
phosphoserine aminotransferase | l-glutamate + 3-phosphonooxypyruvate <=> 2-oxoglutarate + 3-phospho-serine | cytoplasm | 2.6.1.52 | MA-182-115 | -
phosphoserine phosphatase | H+ + H2O + 3-phospho-serine => orthophosphate + l-serine | cytoplasm | 3.1.3.3 | MA-213-373 | -
phosphatidylserine synthase | l-serine + cdpdiacylglycerol <=> H+ + cytidine-5'-monophosphate + phosphatidylserine | cytoplasm | 2.7.8.8 | MA-153-35 | -
Cystathionine beta-synthase | l-serine + l-homocysteine => H2O + l-cystathionine | cytoplasm | 4.2.1.22 | (MA-090-273) or (MA-297-451) | -
L-serine hydro-lyase | H+ + l-serine + hydrogen sulfide => H2O + l-cysteine | cytoplasm | 4.2.1.22 | (MA-090-273) or (MA-297-451) | -
L-Serine ammonia-lyase | l-serine => pyruvate + ammonia | cytoplasm | 4.3.1.17, 4.3.1.19 | MA-189-443 | -
Seryl-tRNA synthetase | adenosine 5'-triphosphate + l-serine + transfer RNA => adenosine 5'-monophosphate + diphosphate + L-Seryl-tRNA(Ser) | cytoplasm | 6.1.1.11 | (MA-139-281) or (MA-213-251) or (MA-334-273) | -
Phosphoglycerate dehydrogenase | nad+ + 3-phospho-D-glycerate <=> NADH + H+ + 3-phosphonooxypyruvate | mitochondrion | 1.1.1.95 | (MA-268-22) or (MA-320-38) or (MA-162-196) | -
phosphoserine aminotransferase | l-glutamate + 3-phosphonooxypyruvate <=> 2-oxoglutarate + 3-phospho-serine | mitochondrion | 2.6.1.52 | MA-182-115 | -
L-allo-threonine dehydrogenase | 2 H+ [cytoplasm] + NADH [mitochondrion] + 2-amino-3-oxobutanoate [mitochondrion] => nad+ [mitochondrion] + l-threonine [mitochondrion] | several | 1.1.1.103 | MA-297-141 | -
D-amino-acid oxidase | H2O + glycine + oxygen => ammonia + glyoxylate + hydrogen peroxide | extracellular | 1.4.3.3 | MA-210-230 | -
D-amino-acid oxidase | H2O + oxygen + glycine => glyoxylate + hydrogen peroxide + ammonia | peroxisome | 1.4.3.3 | MA-055-204 | -
Choline dehydrogenase | FAD + choline => FADH2 + betaine aldehyde | cytoplasm | 1.1.99.1 | (MA-153-347) or (MA-153-348) or (MA-153-352) | -
Choline dehydrogenase | FAD + choline => FADH2 + betaine aldehyde | mitochondrion | 1.1.99.1 | (MA-153-347) or (MA-153-352) | -
Choline dehydrogenase | FAD + choline => FADH2 + betaine aldehyde | peroxisome | 1.1.99.1 | (MA-153-347) or (MA-153-352) | -
Cystathionine gamma-lyase | H2O + l-cystathionine <=> 2-oxobutanoate + ammonia + l-cysteine | mitochondrion | 4.4.1.1 | MA-334-567 | -
L-Serine ammonia-lyase | l-serine => pyruvate + ammonia | mitochondrion | 4.3.1.17, 4.3.1.19 | (MA-182-312) or (MA-189-443) or (MA-334-341) | -
Seryl-tRNA synthetase | adenosine 5'-triphosphate + l-serine + transfer RNA => diphosphate + adenosine 5'-monophosphate + L-Seryl-tRNA(Ser) | mitochondrion | 6.1.1.11 | MA-139-281 | -
glycine dehydrogenase (decarboxylating) | nad+ + protein-dihydrolipoyllysine => NADH + H+ + h-protein-lipoyllysine | mitochondrion | 1.4.4.2 | MA-101-610 | -
Amine oxidase | H2O + oxygen + aminoacetone => hydrogen peroxide + ammonia + methylglyoxal | mitochondrion | 1.4.3.4 | MA-153-720 | -
Aminomethyltransferase | NADH + CO2 + 5,10-methylenetetrahydrofolate + ammonia <=> nad+ + glycine + tetrahydrofolate | mitochondrion | 2.1.2.10 | MA-139-354 | -
5-aminolevulinate synthase | succinyl coenzyme a + H+ + glycine => CoA + CO2 + 5-aminolevulinate | mitochondrion | 2.3.1.37 | MA-173-144 | -

Subsystem: Amino Acid Metabolism:Glycine, serine and threonine metabolism